3,4,7,8-tetramethyl-1,10-phenanthroline
organism not stated, Comparative Toxicogenomics Database, MeSH C027290

Interactions in context:
- [3,4,7,8-tetramethyl-1,10-phenanthroline binds to Copper] which results in increased degradation of APP protein modified form (PMID 17680773)
